3-methylbutyrylcarnitine
Salmo salar, Comparative Toxicogenomics Database, MeSH C027333

Effects on cell and tissue processes:
- [Dichlorodiphenyl Dichloroethylene affects regulation of cellular amino acid metabolic process] which results in increased abundance of 3-methylbutyrylcarnitine, in Hepatocytes, Cells, Cultured (PMID 29148584)
